# matrix metalloproteinase-16 (membrane-inserted)
KEGG ortholog K07996
Symbol: MMP16
EC: 3.4.24.-

## Pathways
- Parathyroid hormone synthesis, secretion and action (map04928)
- MicroRNAs in cancer (map05206)

## Functional classification
- KEGG Orthology (KO) > Brite Hierarchies > Protein families: metabolism > Peptidases and inhibitors
- Peptidases and inhibitors > Metallo peptidases > Family M10

## Genes in model organisms
- Homo sapiens (human): MMP16
- Mus musculus (house mouse): Mmp16
- Rattus norvegicus (rat): Mmp16
- Danio rerio (zebrafish): mmp16a, mmp16b

## References
- Amalinei C et al. Biology of metalloproteinases. Rom J Morphol Embryol 48:323-34 (2007)
- Takino T et al. Identification of the second membrane-type matrix metalloproteinase (MT-MMP-2) gene from a human placenta cDNA library. MT-MMPs form a unique membrane-type subclass in the MMP family. J Biol Chem 270:23013-20 (1995) PMID:7559440
